Pathway figure: Canonical pathway of flavonoid biosynthesis in strawberry (Fragaria × ananassa) fruits
Paper: The control of red colour by a family of MYB transcription factors in octoploid strawberry (Fragaria × ananassa) fruits. Hua Wang, et al. Plant Biotechnol J. 2020 May;18(5):1169-1184. PMC7152614, F1
Text mining of the figure suggests these Homo sapiens genes: LYST, CHRDL1, PTPRF

Caption: The canonical pathway of flavonoid biosynthesis in strawberry (Fragaria × ananassa) fruits. EBG, early biosynthetic genes; and LBG, late biosynthetic genes.
